IMP biosynthesis via de novo pathway in Xanthomonas campestris pv. campestris (strain 8004)

Class: Purine metabolism

Sub-pathway: 5-amino-1-(5-phospho-D-ribosyl)imidazole-4-carboxamide from 5-amino-1-(5-phospho-D-ribosyl)imidazole-4-carboxylate
Step 1 of 2: Phosphoribosylaminoimidazole-succinocarboxamide synthase, gene purC (XC_0467), UniProt Q4UZH5, EC 6.3.2.6
  5-amino-1-(5-phospho-D-ribosyl)imidazole-4-carboxylate + L-aspartate + ATP = (2S)-2-[5-amino-1-(5-phospho-beta-D-ribosyl)imidazole-4-carboxamido]succinate + ADP + phosphate + 2 H(+) [RHEA:22628]
  Evidence for the pathway: by sequence model

Sub-pathway: 5-formamido-1-(5-phospho-D-ribosyl)imidazole-4-carboxamide from 5-amino-1-(5-phospho-D-ribosyl)imidazole-4-carboxamide (10-formyl THF route)
Step 1 of 1: Bifunctional purine biosynthesis protein PurH, gene purH (XC_0510), UniProt Q4UZD2, EC 2.1.2.3, 3.5.4.10
  (6R)-10-formyltetrahydrofolate + 5-amino-1-(5-phospho-beta-D-ribosyl)imidazole-4-carboxamide = 5-formamido-1-(5-phospho-D-ribosyl)imidazole-4-carboxamide + (6S)-5,6,7,8-tetrahydrofolate [RHEA:22192]
  IMP + H2O = 5-formamido-1-(5-phospho-D-ribosyl)imidazole-4-carboxamide [RHEA:18445]
  Evidence for the pathway: by sequence model

Sub-pathway: IMP from 5-formamido-1-(5-phospho-D-ribosyl)imidazole-4-carboxamide
Step 1 of 1: Bifunctional purine biosynthesis protein PurH, gene purH (XC_0510), UniProt Q4UZD2, EC 2.1.2.3, 3.5.4.10
  (6R)-10-formyltetrahydrofolate + 5-amino-1-(5-phospho-beta-D-ribosyl)imidazole-4-carboxamide = 5-formamido-1-(5-phospho-D-ribosyl)imidazole-4-carboxamide + (6S)-5,6,7,8-tetrahydrofolate [RHEA:22192]
  IMP + H2O = 5-formamido-1-(5-phospho-D-ribosyl)imidazole-4-carboxamide [RHEA:18445]
  Evidence for the pathway: by sequence model

Sub-pathway: N(2)-formyl-N(1)-(5-phospho-D-ribosyl)glycinamide from N(1)-(5-phospho-D-ribosyl)glycinamide (formate route)
Step 1 of 1: Formate-dependent phosphoribosylglycinamide formyltransferase, gene purT (XC_3106), UniProt Q4US21, EC 6.3.1.21
  N(1)-(5-phospho-beta-D-ribosyl)glycinamide + formate + ATP => N(2)-formyl-N(1)-(5-phospho-beta-D-ribosyl)glycinamide + ADP + phosphate + H(+) [RHEA:24829]
  Function: Involved in the de novo purine biosynthesis. Catalyzes the transfer of formate to 5-phospho-ribosyl-glycinamide (GAR), producing 5-phospho-ribosyl-N-formylglycinamide (FGAR). Formate is provided by PurU via hydrolysis of 10-formyl-tetrahydrofolate.
  Evidence for the pathway: by sequence model

Sub-pathway: 5-amino-1-(5-phospho-D-ribosyl)imidazole from N(2)-formyl-N(1)-(5-phospho-D-ribosyl)glycinamide
Step 2 of 2: Phosphoribosylformylglycinamidine cyclo-ligase, gene purM (XC_1324), UniProt Q4UX30, EC 6.3.3.1
  2-formamido-N(1)-(5-O-phospho-beta-D-ribosyl)acetamidine + ATP = 5-amino-1-(5-phospho-beta-D-ribosyl)imidazole + ADP + phosphate + H(+) [RHEA:23032]
  Location: Cytoplasm
  Evidence for the pathway: by sequence model
